# GLAUCOMA 3, PRIMARY CONGENITAL, A
Organism: Homo sapiens
Source: DisGeNet, disease

Members (2):
CYP1B1, MYOC